Pathway figure: miRNAs that promote or inhibit tumorigenesis provide diverse functions within oncogenic and tumor suppressor signaling pathways
Paper: MicroRNAs in stress signaling and human disease. Joshua T. Mendell, et al. Cell. ;148(6):1172-1187. PMC3308137, F2
Possible Homo sapiens genes, matched automatically to the figure's text: MYC, CARD10, CDC27, KRAS, SPRY1, SPRY2, LIN28B, CCND2, CCNE2, PTEN

Caption: miRNAs that promote or inhibit tumorigenesis provide diverse functions within oncogenic and tumor suppressor signaling pathways. (A) miR-34 family members and the miR-17-92 cluster function as signal mediators for the p53 and Myc pathways, respectively. (B) miR-16 negatively regulates multiple components of mitogenic pathways and thereby provides an inhibitory signal modulation function. (C) miR-146a is activated by NF-κB signaling and negatively feeds back on the pathway by repressing upstream activators of NF-κB. In this capacity, miR-146a restrains excessive NF-κB activity which can lead to tumorigenesis. (D) Let-7, miR-21, and the miR-143/145 cluster participate in positive feedback loops which function to stably enforce cellular transformation programs upon activation of oncogenes such as NF-κB, Kras, and Myc. (E) miR-26 can repress both pro-tumorigenic targets (cyclins D2 and E2) and anti-tumorigenic targets (PTEN). These opposing activities endow miR-26 with context-dependent positive or negative effects on tumorigenesis.
